Organism: Pseudomonas aeruginosa (strain UCBPP-PA14)

Sub-pathway: pyridoxine 5'-phosphate from D-erythrose 4-phosphate
Step 2 of 5: Erythronate-4-phosphate dehydrogenase, gene pdxB (PA14_46470), UniProt Q02JM2, EC 1.1.1.290
  4-phospho-D-erythronate + NAD(+) = (R)-3-hydroxy-2-oxo-4-phosphooxybutanoate + NADH + H(+) [RHEA:18829]
  Location: Cytoplasm
  Function: Catalyzes the oxidation of erythronate-4-phosphate to 3-hydroxy-2-oxo-4-phosphonooxybutanoate.
  Evidence for the pathway: by sequence model
Step 3 of 5: Phosphoserine aminotransferase, gene serC (PA14_23270), UniProt Q02PX3, EC 2.6.1.52
  O-phospho-L-serine + 2-oxoglutarate = 3-phosphooxypyruvate + L-glutamate [RHEA:14329]
  4-(phosphooxy)-L-threonine + 2-oxoglutarate = (R)-3-hydroxy-2-oxo-4-phosphooxybutanoate + L-glutamate [RHEA:16573]
  Cofactors: pyridoxal 5'-phosphate
  Location: Cytoplasm
  Evidence for the pathway: by sequence model
Step 5 of 5: Pyridoxine 5'-phosphate synthase, gene pdxJ (PA14_54290), UniProt Q02HS5, EC 2.6.99.2
  3-amino-2-oxopropyl phosphate + 1-deoxy-D-xylulose 5-phosphate = pyridoxine 5'-phosphate + phosphate + 2 H2O + H(+) [RHEA:15265]
  Location: Cytoplasm
  Evidence for the pathway: by sequence model

Pathway: pyridoxine 5'-phosphate biosynthesis (cofactor biosynthesis) in Pseudomonas aeruginosa (strain UCBPP-PA14).
